Organism: Culex quinquefasciatus (Southern house mosquito) (Culex pungens)

Member: Adenylyltransferase and sulfurtransferase MOCS3, gene CPIJ001621, UniProt B0W377, EC 2.7.7.80, 2.8.1.11
  [molybdopterin-synthase sulfur-carrier protein]-C-terminal Gly-Gly + ATP + H(+) = [molybdopterin-synthase sulfur-carrier protein]-C-terminal Gly-Gly-AMP + diphosphate [RHEA:43616]
  [molybdopterin-synthase sulfur-carrier protein]-C-terminal Gly-Gly-AMP + S-sulfanyl-L-cysteinyl-[cysteine desulfurase] + AH2 = [molybdopterin-synthase sulfur-carrier protein]-C-terminal-Gly-aminoethanethioate + L-cysteinyl-[cysteine desulfurase] + A + AMP + 2 H(+) [RHEA:48612]
  Cofactors: Zn(2+)
  Location: Cytoplasm, cytosol
  Function: Plays a central role in 2-thiolation of mcm(5)S(2)U at tRNA wobble positions of cytosolic tRNA(Lys), tRNA(Glu) and tRNA(Gln). Also essential during biosynthesis of the molybdenum cofactor. Acts by mediating the C-terminal thiocarboxylation of sulfur carriers URM1 and MOCS2A. Its N-terminus first activates URM1 and MOCS2A as acyl-adenylates (-COAMP), then the persulfide sulfur on the catalytic cysteine is transferred to URM1 and MOCS2A to form thiocarboxylation (-COSH) of their C-terminus. The reaction probably involves hydrogen sulfide that is generated from the persulfide intermediate and that acts as a nucleophile towards URM1 and MOCS2A. Subsequently, a transient disulfide bond is formed. Does not use thiosulfate as sulfur donor; NFS1 probably acting as a sulfur donor for thiocarboxylation reactions.
  Evidence for the pathway: by sequence model
Member: Ubiquitin-related modifier 1 homolog, gene CPIJ002088, UniProt B0W3S2
  Location: Cytoplasm
  Function: Acts as a sulfur carrier required for 2-thiolation of mcm(5)S(2)U at tRNA wobble positions of cytosolic tRNA(Lys), tRNA(Glu) and tRNA(Gln). Serves as sulfur donor in tRNA 2-thiolation reaction by being thiocarboxylated (-COSH) at its C-terminus by MOCS3. The sulfur is then transferred to tRNA to form 2-thiolation of mcm(5)S(2)U. Also acts as a ubiquitin-like protein (UBL) that is covalently conjugated via an isopeptide bond to lysine residues of target proteins. The thiocarboxylated form serves as substrate for conjugation and oxidative stress specifically induces the formation of UBL-protein conjugates.
  Evidence for the pathway: by sequence model
Member: Cytoplasmic tRNA 2-thiolation protein 2, gene CPIJ015900, UniProt B0X911
  Location: Cytoplasm
  Function: Plays a central role in 2-thiolation of mcm(5)S(2)U at tRNA wobble positions of tRNA(Lys), tRNA(Glu) and tRNA(Gln). May act by forming a heterodimer with NCS6/CTU1 that ligates sulfur from thiocarboxylated URM1 onto the uridine of tRNAs at wobble position.
  Evidence for the pathway: by sequence model

Pathway: 5-methoxycarbonylmethyl-2-thiouridine-tRNA biosynthesis (trna modification) in Culex quinquefasciatus (Southern house mosquito) (Culex pungens).
